Reactions with no subsystem in Escherichia coli W
Subsystem of iEC1364_W, a genome-scale metabolic model of Escherichia coli W. It holds 80 reactions and 39 genes.

reaction | equation | compartment | EC | gene rule | PMID
DsbC:glutathione thiotransferase | Protein disulfide isomerase II (oxidized) + 2 Reduced glutathione -> Protein disulfide isomerase II (reduced) + Oxidized glutathione | periplasm | - | dsbC [ECW_m3146] | -
DsbD reductase | Fused thiol:disulfide interchange protein (oxidized) + Reduced thioredoxin -> Fused thiol:disulfide interchange protein (reduced) + Oxidized thioredoxin | cytosol | - | (dipZ [ECW_m4497] and trxC [ECW_m2811]) or (dipZ [ECW_m4497] and trxA [ECW_m4079]) | -
DsbG:glutathione thiotransferase | Periplasmic disulfide isomerase/thiol-disulphide oxidase (oxidized) + 2 Reduced glutathione -> Periplasmic disulfide isomerase/thiol-disulphide oxidase (reduced) + Oxidized glutathione | periplasm | - | dsbG [ECW_m0660] | -
Glutaredoxin reductase | Glutaredoxin (oxidized) + 2 Reduced glutathione -> Glutaredoxin (reduced) + Oxidized glutathione | cytosol | 1.8.4.2 | grxB [ECW_m1171] or grxC [ECW_m3889] or grxD [ECW_m1821] or grxA [ECW_m0957] | -
Phosphonate hydrogenase (periplasm) | H2O + Phosphonate -> Hydrogen + Phosphate | periplasm | - | phoA [ECW_m0453] | -
Flavodoxin reductase (NADPH) | Flavodoxin (oxidized) - obsolete + H+ + Nicotinamide adenine dinucleotide phosphate - reduced -> Flavodoxin (reduced) - obsolete + Nicotinamide adenine dinucleotide phosphate | cytosol | 1.19.1.1 | (fldA [ECW_m0737] and fpr [ECW_m4276]) or (fldB [ECW_m3148] and fpr [ECW_m4276]) | -
Endotoxin Synthesis  phosphotransferase  n C12 0 | KDO 2 lipid A + 1,2-didodecanoyl-sn-glycerol 3-phosphate -> 1,2-Diacyl-sn-glycerol (didodecanoyl, n-C12:0) + KDO 2 lipid A with 1 diphosphate | periplasm | - | lpxT [ECW_m2376] | -
Endotoxin Synthesis  lipid A Structures | 0.6267 KDO 2 lipid A + 0.05 KDO 2 lipid A with laurate + 0.3133 KDO 2 lipid A with 1 diphosphate -> KDO(2)-lipid (A) | periplasm | - | - | -
Lipid A periplasm transport via vector periplasm to extracellular | Periplasmic lipid A binding protein + KDO(2)-lipid (A) -> KDO 2 lipid A | periplasm | - | (lptB [ECW_m3473] and lptF [ECW_m4621] and lptG [ECW_m4622]) or (lptB [ECW_m3473] and lptF [ECW_m4621] and lptG [ECW_m4622] and lptC [ECW_m3471]) | -
Endotoxin Synthesis  phosphotransferase  n C14 0 | KDO 2 lipid A + 1,2-ditetradecanoyl-sn-glycerol 3-phosphate -> 1,2-Diacyl-sn-glycerol (ditetradecanoyl, n-C14:0) + KDO 2 lipid A with 1 diphosphate | periplasm | - | lpxT [ECW_m2376] | -
Endotoxin Synthesis  phosphotransferase  n C14 1 | KDO 2 lipid A + 1,2-ditetradec-7-enoyl-sn-glycerol 3-phosphate -> 1,2-Diacyl-sn-glycerol (ditetradec-7-enoyl, n-C14:1) + KDO 2 lipid A with 1 diphosphate | periplasm | - | lpxT [ECW_m2376] | -
Endotoxin Synthesis  phosphotransferase  n C16 0 | KDO 2 lipid A + 1,2-dihexadecanoyl-sn-glycerol 3-phosphate -> 1,2-Diacyl-sn-glycerol (dihexadecanoyl, n-C16:0) + KDO 2 lipid A with 1 diphosphate | periplasm | - | lpxT [ECW_m2376] | -
Endotoxin Synthesis  phosphotransferase  n C16 1 | KDO 2 lipid A + 1,2-dihexadec-9-enoyl-sn-glycerol 3-phosphate -> 1,2-Diacyl-sn-glycerol (dihexadec-9-enoyl, n-C16:1) + KDO 2 lipid A with 1 diphosphate | periplasm | - | lpxT [ECW_m2376] | -
Endotoxin Synthesis  phosphotransferase  n C18 0 | KDO 2 lipid A + 1,2-dioctadecanoyl-sn-glycerol 3-phosphate -> 1,2-Diacyl-sn-glycerol (dioctadecanoyl, n-C18:0) + KDO 2 lipid A with 1 diphosphate | periplasm | - | lpxT [ECW_m2376] | -
Endotoxin Synthesis  phosphotransferase  n C18 1 | KDO 2 lipid A + 1,2-dioctadec-11-enoyl-sn-glycerol 3-phosphate -> 1,2-Diacyl-sn-glycerol (dioctadec-11-enoyl, n-C18:1) + KDO 2 lipid A with 1 diphosphate | periplasm | - | lpxT [ECW_m2376] | -
phosphoethanolamine Lipid A periplasm transport via vector periplasm to extracellular | Periplasmic lipid A binding protein + Phosphoethanolamine KDO(2)-lipid (A) -> Phosphoethanolamine KDO 2 lipid A | periplasm | - | (lptB [ECW_m3473] and lptF [ECW_m4621] and lptG [ECW_m4622]) or (lptB [ECW_m3473] and lptF [ECW_m4621] and lptG [ECW_m4622] and lptC [ECW_m3471]) | -
glucosyltransferase I LPS core synthesis | R1 inner core oligosaccharide lipid A E coli + UDPglucose -> R1 glucosyl inner core oligosaccharide lipid A + H+ + UDP | cytosol | - | waaG [ECW_m3907] | -
glucosyltransferase II  LPS R1 core synthesis | R1 glucosyl glucosyl inner core oligosaccharide lipid A + UDPglucose -> R1 glucosyl glucosyl glucosyl inner core oligosaccharide lipid A + H+ + UDP | cytosol | - | - | -
dihydrophenylacetyl CoA Hydratase | 1,2-Dihydroxy-1,2-dihydrophenylacetyl-CoA -> 2 Hydroxyphenylacetyl CoA + H2O | cytosol | - | - | -
glucosyltransferase I LPS core synthesis | R1 inner core oligosaccharide lipid A E coli with laurate + UDPglucose -> R1 glucosyl inner core oligosaccharide lipid A with laurate + H+ + UDP | cytosol | - | waaG [ECW_m3907] | -
glucosyltransferase II  LPS R1 core synthesis | R1 glucosyl glucosyl inner core oligosaccharide lipid A with laurate + UDPglucose -> R1 glucosyl glucosyl glucosyl inner core oligosaccharide lipid A with laurate + H+ + UDP | cytosol | - | - | -
Endotoxin Synthesis  phosphotransferase  n C12 0 | Core oligosaccharide lipid A + 1,2-didodecanoyl-sn-glycerol 3-phosphate -> 1,2-Diacyl-sn-glycerol (didodecanoyl, n-C12:0) + Core oligosaccharide lipid A with 1' diphosphate | periplasm | - | lpxT [ECW_m2376] | -
Endotoxin Synthesis  lipid A Structures | 0.05 Core oligosaccharide lipid A with laurate + 0.3133 Core oligosaccharide lipid A with 1' diphosphate + 0.6267 Core oligosaccharide lipid A -> | periplasm | - | - | -
dihydrophenylacetyl CoA Hydratase | 2 3 Dihydroxy 2 3 dihydrophenylacetyl CoA -> 3 Hydroxyphenylacetyl CoA + H2O | cytosol | - | - | -
Endotoxin Synthesis  phosphotransferase  n C14 0 | Core oligosaccharide lipid A + 1,2-ditetradecanoyl-sn-glycerol 3-phosphate -> 1,2-Diacyl-sn-glycerol (ditetradecanoyl, n-C14:0) + Core oligosaccharide lipid A with 1' diphosphate | periplasm | - | lpxT [ECW_m2376] | -
Endotoxin Synthesis  phosphotransferase  n C14 1 | Core oligosaccharide lipid A + 1,2-ditetradec-7-enoyl-sn-glycerol 3-phosphate -> 1,2-Diacyl-sn-glycerol (ditetradec-7-enoyl, n-C14:1) + Core oligosaccharide lipid A with 1' diphosphate | periplasm | - | lpxT [ECW_m2376] | -
Endotoxin Synthesis  phosphotransferase  n C16 0 | Core oligosaccharide lipid A + 1,2-dihexadecanoyl-sn-glycerol 3-phosphate -> 1,2-Diacyl-sn-glycerol (dihexadecanoyl, n-C16:0) + Core oligosaccharide lipid A with 1' diphosphate | periplasm | - | lpxT [ECW_m2376] | -
Phenylacetyl CoA thioesterase | H2O + 4 Hydroxyphenylacetyl CoA -> 4 Hydroxyphenylacetic acid + Coenzyme A | cytosol | - | paaD [ECW_m1530] | -
HPA monooxygenase | 4 Hydroxyphenylacetic acid + H+ + Nicotinamide adenine dinucleotide - reduced + O2 -> 3-4-Dihydroxyphenylacetate + H2O + Nicotinamide adenine dinucleotide | cytosol | - | hpaC [ECW_m4704] and hpaB [ECW_m4705] | -
HPC 2 3 dioxygenase | 3-4-Dihydroxyphenylacetate + O2 -> 5 Carboxymethyl 2 hydroxymuconic semialdehyde | cytosol | - | hpaD [ECW_m4711] | -
CHMS dehydrogenase | 5 Carboxymethyl 2 hydroxymuconic semialdehyde + H2O + Nicotinamide adenine dinucleotide -> 5 Carboxymethyl 2 hydroxymuconiC ACID + H+ + Nicotinamide adenine dinucleotide - reduced | cytosol | - | hpaE [ECW_m4712] | -
CHM isomerase | 5 Carboxymethyl 2 hydroxymuconiC ACID <-> 5 oxo pent 3 ene 1 2 5 tricarboxylic acid | cytosol | - | hpaF [ECW_m4710] | -
OPET decarboxylase | 5 oxo pent 3 ene 1 2 5 tricarboxylic acid -> CO2 + 2 hydroxy hepta 2 4 diene 1 7 dioic acid | cytosol | - | hpaG [ECW_m4713] | -
OPET isomerase | 2 hydroxy hepta 2 4 diene 1 7 dioic acid <-> 2 oxo hept 3 ene 1 7 dioic acid | cytosol | - | hpaG [ECW_m4713] | -
hydratase | H2O + 2 oxo hept 3 ene 1 7 dioic acid -> 2 4 dihydroxy hept 2 ene 1 7 dioic acid | cytosol | - | hpaH [ECW_m4709] | -
HHED aldolase | 2 4 dihydroxy hept 2 ene 1 7 dioic acid -> Pyruvate + Succinic semialdehyde | cytosol | - | hpaI [ECW_m4708] | -
hydratase | H2O + 2 hydroxy hepta 2 4 diene 1 7 dioic acid -> 2 4 dihydroxy hept 2 ene 1 7 dioic acid | cytosol | - | hpaH [ECW_m4709] | -
Endotoxin Synthesis  phosphotransferase  n C16 1 | Core oligosaccharide lipid A + 1,2-dihexadec-9-enoyl-sn-glycerol 3-phosphate -> 1,2-Diacyl-sn-glycerol (dihexadec-9-enoyl, n-C16:1) + Core oligosaccharide lipid A with 1' diphosphate | periplasm | - | lpxT [ECW_m2376] | -
Endotoxin Synthesis  phosphotransferase  n C18 0 | Core oligosaccharide lipid A + 1,2-dioctadecanoyl-sn-glycerol 3-phosphate -> 1,2-Diacyl-sn-glycerol (dioctadecanoyl, n-C18:0) + Core oligosaccharide lipid A with 1' diphosphate | periplasm | - | lpxT [ECW_m2376] | -
Endotoxin Synthesis  phosphotransferase  n C18 1 | Core oligosaccharide lipid A + 1,2-dioctadec-11-enoyl-sn-glycerol 3-phosphate -> 1,2-Diacyl-sn-glycerol (dioctadec-11-enoyl, n-C18:1) + Core oligosaccharide lipid A with 1' diphosphate | periplasm | - | lpxT [ECW_m2376] | -
mannosyltransferase I  LPS O6 antigen biosynthesis | GDP-D-mannose + Undecaprenyl diphospho N-acetyl-glucosamine -> GDP + Mannosyl N acetylglucosamyl undecaprenyl diphosphate | cytosol | - | - | -
mannosyltransferase II  LPS O6 antigen biosynthesis | GDP-D-mannose + Mannosyl N acetylglucosamyl undecaprenyl diphosphate -> GDP + Mannosyl mannosyl N acetylglucosamyl undecaprenyl diphosphate | cytosol | - | - | -
galactosyltransferase I  LPS O6 antigen biosynthesis | Mannosyl mannosyl N acetylglucosamyl undecaprenyl diphosphate + UDP-N-acetyl-D-galactosamine -> N acetylgalactosamyl mannosyl mannosyl N acetylglucosamyl undecaprenyl diphosphate + UDP | cytosol | - | - | -
glucosyltransferase I  LPS O16 antigen biosynthesis | N acetylgalactosamyl mannosyl mannosyl N acetylglucosamyl undecaprenyl diphosphate + UDPglucose -> O6 antigen undecaprenyl diphosphate + UDP | cytosol | - | - | -
O6 antigen polymerase  periplasm | 2 O6 antigen undecaprenyl diphosphate -> H+ + O6 antigen x2 undecaprenyl diphosphate + Undecaprenyl diphosphate | periplasm | - | cld [ECW_m2187] | -
O6 antigen polymerase  periplasm | O6 antigen x2 undecaprenyl diphosphate + O6 antigen undecaprenyl diphosphate -> H+ + O6 antigen x3 undecaprenyl diphosphate + Undecaprenyl diphosphate | periplasm | - | cld [ECW_m2187] | -
O6 antigen polymerase  periplasm | O6 antigen x3 undecaprenyl diphosphate + O6 antigen undecaprenyl diphosphate -> H+ + O6 antigen x4 undecaprenyl diphosphate + Undecaprenyl diphosphate | periplasm | - | cld [ECW_m2187] | -
O6 anitgen  x4  ligase  periplasm | Core oligosaccharide lipid A + O6 antigen x4 undecaprenyl diphosphate -> H+ + O6 antigen x4 core oligosaccharide lipid A + Undecaprenyl diphosphate | periplasm | - | - | -
O6 antigen  x4  core oligosaccharide lipid A transport  periplasm to extracellular | Periplasmic lipid A binding protein + O6 antigen x4 core oligosaccharide lipid A -> O6 antigen x4 core oligosaccharide lipid A | periplasm | - | (lptB [ECW_m3473] and lptF [ECW_m4621] and lptG [ECW_m4622]) or (lptB [ECW_m3473] and lptF [ECW_m4621] and lptG [ECW_m4622] and lptC [ECW_m3471]) | -
Endotoxin Synthesis  phosphorylase | KDO 2 lipid A + Undecaprenyl diphosphate -> KDO 2 lipid A with 1 diphosphate + Undecaprenyl phosphate | periplasm | - | lpxT [ECW_m2376] | -
Endotoxin Synthesis  phosphorylase | Core oligosaccharide lipid A + Undecaprenyl diphosphate -> Core oligosaccharide lipid A with 1' diphosphate + Undecaprenyl phosphate | periplasm | - | lpxT [ECW_m2376] | -
core oligosaccharide lipid A transport via vector  periplasm to extracellular | Periplasmic lipid A binding protein + Core oligosaccharide lipid A -> Core oligosaccharide lipid A with abundances | periplasm | - | (lptB [ECW_m3473] and lptF [ECW_m4621] and lptG [ECW_m4622]) or (lptB [ECW_m3473] and lptF [ECW_m4621] and lptG [ECW_m4622] and lptC [ECW_m3471]) | -
4 hydroxy 3 nitrophenylacetate amidase | 4 Hydroxy 3 Nitro Phenylacetic acid + H2O -> 4 Hydroxyphenylacetic acid + Ammonium | cytosol | - | pac [ECW_m4700] | -
aldehyde dehydrogenase  4 hydroxyphenylacetaldehyde  NAD | 4-Hydroxyphenylacetaldehyde + H2O + Nicotinamide adenine dinucleotide -> 4 Hydroxyphenylacetic acid + 2 H+ + Nicotinamide adenine dinucleotide - reduced | cytosol | - | feaB [ECW_m1519] | -
enterobacterial common antigen  x4  core oligosaccharide lipid A transport  periplasm to extracellular | Periplasmic lipid A binding protein + (enterobacterial common antigen)x4 core oligosaccharide lipid A -> enterobacterial common antigen x4 core oligosaccharide lipid A | periplasm | - | (lptB [ECW_m3473] and lptF [ECW_m4621] and lptG [ECW_m4622]) or (lptB [ECW_m3473] and lptF [ECW_m4621] and lptG [ECW_m4622] and lptC [ECW_m3471]) | -
Lipid IVa periplasm transport via vector periplasm to extracellular | Periplasmic lipid A binding protein + 2,3,2'3'-Tetrakis(beta-hydroxymyristoyl)-D-glucosaminyl-1,6-beta-D-glucosamine 1,4'-bisphosphate -> 2 3 2'3' Tetrakis beta hydroxymyristoyl D glucosaminyl 1 6 beta D glucosamine 1 4' bisphosphate | periplasm | - | (lptB [ECW_m3473] and lptF [ECW_m4621] and lptG [ECW_m4622]) or (lptB [ECW_m3473] and lptF [ECW_m4621] and lptG [ECW_m4622] and lptC [ECW_m3471]) | -
phosphoethanolamine transferase  c C16 1 | 2,3,2'3'-Tetrakis(beta-hydroxymyristoyl)-D-glucosaminyl-1,6-beta-D-glucosamine 1,4'-bisphosphate + Phosphatidylethanolamine (dihexadec-9enoyl, n-C16:1) -> 1,2-Diacyl-sn-glycerol (dihexadec-9-enoyl, n-C16:1) + 1' Phosphoethanolamin lipidIVa | periplasm | - | eptB [ECW_m3813] | -
phosphoethanolamine transferase  c C16 1 | 1' Phosphoethanolamin lipidIVa + Phosphatidylethanolamine (dihexadec-9enoyl, n-C16:1) -> 1,2-Diacyl-sn-glycerol (dihexadec-9-enoyl, n-C16:1) + 1' 4' bisphosphoethanolamin lipidIVa | periplasm | - | eptB [ECW_m3813] | -
diphosphoethanolamine lipid IVa transport via vector periplasm to extracellular | 1' 4' bisphosphoethanolamin lipidIVa + Periplasmic lipid A binding protein -> 1' 4' bisphosphoethanolamin lipidIVa | periplasm | - | (lptB [ECW_m3473] and lptF [ECW_m4621] and lptG [ECW_m4622]) or (lptB [ECW_m3473] and lptF [ECW_m4621] and lptG [ECW_m4622] and lptC [ECW_m3471]) | -
phosphoethanolamine transferase  c C18 1 | 1' Phosphoethanolamin lipidIVa + Phosphatidylethanolamine (dioctadec-11-enoyl, n-C18:1) -> 1,2-Diacyl-sn-glycerol (dioctadec-11-enoyl, n-C18:1) + 1' 4' bisphosphoethanolamin lipidIVa | periplasm | - | eptB [ECW_m3813] | -
Lipa core abundances | 0.375 1' Phosphoethanolamin lipidIVa + 0.625 2,3,2'3'-Tetrakis(beta-hydroxymyristoyl)-D-glucosaminyl-1,6-beta-D-glucosamine 1,4'-bisphosphate -> 2 3 2'3' Tetrakis beta hydroxymyristoyl D glucosaminyl 1 6 beta D glucosamine 1 4' bisphosphate | periplasm | - | - | -
Lipid IVa core periplasm transport via vector periplasm to extracellular | Periplasmic lipid A binding protein + 2 3 2'3' Tetrakis beta hydroxymyristoyl D glucosaminyl 1 6 beta D glucosamine 1 4' bisphosphate -> 2 3 2'3' Tetrakis beta hydroxymyristoyl D glucosaminyl 1 6 beta D glucosamine 1 4' bisphosphate | periplasm | - | (lptB [ECW_m3473] and lptF [ECW_m4621] and lptG [ECW_m4622]) or (lptB [ECW_m3473] and lptF [ECW_m4621] and lptG [ECW_m4622] and lptC [ECW_m3471]) | -
phosphoethanolamine transferase  c C18 1 | 2,3,2'3'-Tetrakis(beta-hydroxymyristoyl)-D-glucosaminyl-1,6-beta-D-glucosamine 1,4'-bisphosphate + Phosphatidylethanolamine (dioctadec-11-enoyl, n-C18:1) -> 1,2-Diacyl-sn-glycerol (dioctadec-11-enoyl, n-C18:1) + 1' Phosphoethanolamin lipidIVa | periplasm | - | eptB [ECW_m3813] | -
arabinose modified core oligosaccharide lipid A transport via vector  periplasm to extracellular | Periplasmic lipid A binding protein + 4-Amino-4-deoxy-L-arabinose modified core oligosaccharide lipid A -> 4 Amino 4 deoxy L arabinose modified core oligosaccharide lipid A | periplasm | - | (lptB [ECW_m3473] and lptF [ECW_m4621] and lptG [ECW_m4622]) or (lptB [ECW_m3473] and lptF [ECW_m4621] and lptG [ECW_m4622] and lptC [ECW_m3471]) | -
cold Lipid A periplasm transport via vector periplasm to extracellular | Periplasmic lipid A binding protein + Cold adapted KDO(2)-lipid (A) -> Cold adapted KDO 2 lipid A | periplasm | - | (lptB [ECW_m3473] and lptF [ECW_m4621] and lptG [ECW_m4622]) or (lptB [ECW_m3473] and lptF [ECW_m4621] and lptG [ECW_m4622] and lptC [ECW_m3471]) | -
1.1.1.43-RXN | 6-Phospho-2-dehydro-D-gluconate + H+ + Nicotinamide adenine dinucleotide phosphate - reduced -> 6-Phospho-D-gluconate + Nicotinamide adenine dinucleotide phosphate | cytosol | - | gnd [ECW_m2189] | -
core oligosaccharide lipid IVa hexadecanoate transferase  n C16 0   extracellular membrane | H+ + Hexadecanoate (n-C16:0) + 2,3,2'3'-Tetrakis(beta-hydroxymyristoyl)-D-glucosaminyl-1,6-beta-D-glucosamine 1,4'-bisphosphate -> H2O + Lipid IVa with palmitoyl | extracellular space | - | - | -
Endotoxin Synthesis myristoyl transferase | KDO(2)-lipid IV(A) with laurate + Myristoyl-ACP (n-C14:0ACP) -> Acyl carrier protein + KDO 2 lipid A | cytosol | - | lpxM [ECW_m2030] | -
heptosyltransferase I LPS core synthesis | ADP-L-glycero-D-manno-heptose + KDO 2 lipid A -> ADP + H+ + Heptosyl kdo2 lipidA | cytosol | - | waaC [ECW_m3899] | -
heptosyltransferase II LPS core synthesis | ADP-L-glycero-D-manno-heptose + Heptosyl kdo2 lipidA -> ADP + H+ + Heptosyl heptosyl kdo2 lipidA | cytosol | - | waaF [ECW_m3898] | -
LPS heptose kinase I LPS core synthesis | ATP + Heptosyl heptosyl kdo2 lipidA -> ADP + H+ + Phospho heptosyl heptosyl kdo2 lipidA | cytosol | - | waaP [ECW_m3906] | -
heptosyltransferase III  LPS core synthesis | ADP-L-glycero-D-manno-heptose + Phospho heptosyl heptosyl kdo2 lipidA -> ADP + H+ + Heptosyl-phospho-heptosyl-heptosyl-kdo2-lipidA | cytosol | - | waaQ [ECW_m3908] | -
Endotoxin Synthesis  lauroyl transferase | Dodecanoyl-ACP (n-C12:0ACP) + KDO(2)-lipid IV(A) with laurate -> Acyl carrier protein + KDO 2 lipid A with laurate | cytosol | - | lpxM [ECW_m2030] | -
heptosyltransferase I LPS core synthesis | ADP-L-glycero-D-manno-heptose + KDO 2 lipid A with laurate -> ADP + H+ + Heptosyl kdo2 lipidA with laurate | cytosol | - | waaC [ECW_m3899] | -
heptosyltransferase II LPS core synthesis | ADP-L-glycero-D-manno-heptose + Heptosyl kdo2 lipidA with laurate -> ADP + H+ + Heptosyl heptosyl kdo2 lipidA with laurate | cytosol | - | waaF [ECW_m3898] | -
LPS heptose kinase I LPS core synthesis | ATP + Heptosyl heptosyl kdo2 lipidA with laurate -> ADP + H+ + Phospho heptosyl heptosyl kdo2 lipidA with laurate | cytosol | - | waaP [ECW_m3906] | -
heptosyltransferase III  LPS core synthesis | ADP-L-glycero-D-manno-heptose + Phospho heptosyl heptosyl kdo2 lipidA with laurate -> ADP + H+ + Heptosyl phospho heptosyl heptosyl kdo2 lipidA with laurate | cytosol | - | waaQ [ECW_m3908] | -
METHYLASPARTATE-MUTASE-RXN | L-Glutamate -> Threo-3-methyl-L-aspartate(1-) | cytosol | - | scpA [ECW_m3172] | -
RXN-7751 | 2-Oxoglutarate + Threo-3-methyl-L-aspartate(1-) -> 2-methyl-3-oxosuccinate(2-) + L-Glutamate | cytosol | - | scpA [ECW_m3172] | -
RXN-7746 | 2-methyl-3-oxosuccinate(2-) + H+ -> 2-Oxobutanoate + CO2 | cytosol | - | scpA [ECW_m3172] | -

Genes: dsbC, dipZ, trxC, trxA, dsbG, grxB, grxC, grxD, grxA, phoA, fldA, fpr, fldB, lpxT, hpaC, hpaB, hpaD, lptB, lptF, lptG, lptC, hpaE, hpaF, hpaG, hpaH, waaC, waaF, hpaI, waaP, waaQ, waaG, paaD, cld, pac, feaB, eptB, gnd, scpA, lpxM